Pathway figure: Metabolic pathways of fatty acid (FA) and triacylglycerol (TAG) synthesis, and mechanisms by which lipid intermediates affect hepatic insulin sensitivity
Paper: Molecular mechanisms involved in hepatic steatosis and insulin resistance. Takashi Matsuzaka, et al. J Diabetes Investig. 2011 Jun 5;2(3):170-175. PMC4014913, F2
Possible Homo sapiens genes, matched automatically to the figure's text: IRS1, IRS2, MTOR, LPA, FAS, ELOVL6

Caption: Metabolic pathways of fatty acid (FA) and triacylglycerol (TAG) synthesis, and mechanisms by which lipid intermediates affect hepatic insulin sensitivity. Excess lipid intermediates in the TAG biosynthetic pathway, such as diacylglycerol (DAG), phosphatidic acid (PA) and lysophosphatidic acid (LPA), cause insulin resistance by activating several serine/threonine kinases, including protein kinase C (PKC), mammalian target of rapamycin (mTOR), c‐Jun N‐terminal kinase 1 (JNK1), IκB kinase (IKK), which inhibit insulin signaling either directly through insulin receptor substrate (IRS)‐1 and IRS‐2 serine phosphorylation or indirectly through a series of transcriptional events mediated by nuclear factor (NF)‐κB. This, in turn, results in reduced insulin activation of phosphatidylinositol (PI) 3‐kinase and Akt. Ceramide can also impair insulin action through interactions with Akt. Reduced Akt activation resulting in lower fork‐head box (FOX)O phosphorylation leads to increases in the transcription of phosphoenolpyruvate carboxycarboxykinase (PEPCK) and glucose‐6‐phosphatase (G6Pase). This enhances gluconeogenesis and hepatic glucose output (adapted from Nagle et al.). Copyright 2009 The American Society for Biochemistry and Molecular Biology.
